Organism: Parafrankia sp. (strain EAN1pec)

Member: Pyridoxal 5'-phosphate synthase subunit PdxT, gene pdxT (Franean1_5148), UniProt A8KZF0, EC 4.3.3.6, 3.5.1.2
  aldehydo-D-ribose 5-phosphate + D-glyceraldehyde 3-phosphate + L-glutamine = pyridoxal 5'-phosphate + L-glutamate + phosphate + 3 H2O + H(+) [RHEA:31507]
  L-glutamine + H2O = L-glutamate + NH4(+) [RHEA:15889]
  Function: Catalyzes the hydrolysis of glutamine to glutamate and ammonia as part of the biosynthesis of pyridoxal 5'-phosphate. The resulting ammonia molecule is channeled to the active site of PdxS.
  Evidence for the pathway: by sequence model

Pathway: pyridoxal 5'-phosphate biosynthesis (cofactor biosynthesis) in Parafrankia sp. (strain EAN1pec).
